# PHOX2A (paired like homeobox 2A)

Organism: Homo sapiens
Source: PhosphoSitePlus regulatory sites

Modified sites with a known effect (4):
- S153 phosphorylation: RKQERAAsAKGAAGA | function: molecular association, regulation; activity, inhibited | process: transcription, inhibited | other binding: DNA (disrupted) | note: inhibits neuronal differentiation; dominant-negative effect on PHOX2A activity | PMID 19564421
- S202 phosphorylation: PPAPGLAsPRLSPSP | function: phosphorylation | note: regulates phosphorylation of PHOX2A S153 | PMID 19564421
- S206 phosphorylation: GLASPRLsPSPLPVA | function: molecular association, regulation; phosphorylation | process: transcription, inhibited | other binding: DNA (disrupted) | note: regulates phosphorylation of PHOX2A S153; inhibits neuronal differentiation | PMID 19564421
- S208 phosphorylation: ASPRLSPsPLPVALG | function: phosphorylation | note: regulates phosphorylation of PHOX2A S153 | PMID 19564421

Protein type: DNA-binding; Transcription factor
UniProt: O14813
